Liquid–Liquid Phase Separation in Cancer Signaling, Metabolism and Anticancer Therapy
Liquid–Liquid Phase Separation in Cancer Signaling, Metabolism and Anticancer Therapy. Sebastian Igelmann, et al. Cancers (Basel). 2022 Apr;14(7):1830. PMC8997759, F1

Biological condensates of mutant oncoproteins. (A) SHP-2 and EML4-ALK roles in LLPS formation and RAS-MAP kinase signaling. (B) NF2 roles in LLPS formation, sequestration of IRF3/TBK1 and disruption of the cGAS-Sting pathway. (C) LLPS of transcription complexes as driver of transcription programs.

Candidate Homo sapiens genes, from OCR of the figure and alias matching: NF2, IRF3, TBK1, CGAS
